# GEF
Organism: Homo sapiens
Source: Wang, function

Members (22):
1. ARFGEF2, ARHGEF1, ARHGEF11, ARHGEF12, ARHGEF2, ARHGEF5, ARHGEF7, CYTH2, GZMB, PSD3, RALGDS, RAPGEF1, RAPGEF2, RAPGEF3, RAPGEF4, RASGRF1, RASGRP3, SOS1, SYNGAP1, TIAM1, TRIO, VAV2